Terpenoid biosynthesis in Salvia pomifera (Apple sage)

Class: Secondary metabolite biosynthesis

Member: Salviol synthase, gene CYP71BE52, UniProt A0A0S1TQ04, EC 1.14.14.62
  ferruginol + reduced [NADPH--hemoprotein reductase] + O2 => salviol + oxidized [NADPH--hemoprotein reductase] + H2O + H(+) [RHEA:55436] PMID:26976595
  Cofactors: heme
  Location: Membrane; Single-pass membrane protein
  Evidence for the pathway: curator inference (PMID:30468448)
Member: Ferruginol synthase, gene CYP76AH24, UniProt A0A0S1TP26, EC 1.14.14.175, 1.14.14.-, 1.14.14.60
  abieta-8,11,13-triene + reduced [NADPH--hemoprotein reductase] + O2 => ferruginol + oxidized [NADPH--hemoprotein reductase] + H2O + H(+) [RHEA:48080] PMID:26976595
  ferruginol + reduced [NADPH--hemoprotein reductase] + O2 => 11-hydroxyferruginol + oxidized [NADPH--hemoprotein reductase] + H2O + H(+) [RHEA:55428]
  miltiradiene + 2 reduced [NADPH--hemoprotein reductase] + 2 O2 => 11-oxomiltiradiene + 2 oxidized [NADPH--hemoprotein reductase] + 3 H2O + 2 H(+) [RHEA:66796] PMID:26976595
  Cofactors: heme
  Location: Membrane; Single-pass membrane protein
  Function: Monooxygenase involved in the biosynthesis of labdane-related diterpenes natural products (PubMed:26976595). Catalyzes the oxidation of abietatriene to produce ferruginol (PubMed:26976595). Ferruginol is an intermediate in the biosynthesis of carnosate, a potent antioxidant (PubMed:26976595). May also convert miltiradiene into 11-oxomiltiradiene (PubMed:26976595).
  Evidence for the pathway: curator inference (PMID:30468448)
Member: Carnosic acid synthase, gene CYP76AK6, UniProt A0A0S1TPC7, EC 1.14.14.61, 1.14.14.-
  11-hydroxyferruginol + 3 reduced [NADPH--hemoprotein reductase] + 3 O2 => carnosate + 3 oxidized [NADPH--hemoprotein reductase] + 4 H2O + 4 H(+) [RHEA:55432] PMID:26976595
  miltiradiene + 2 reduced [NADPH--hemoprotein reductase] + 2 O2 => miltiradien-20-al + 2 oxidized [NADPH--hemoprotein reductase] + 3 H2O + 2 H(+) [RHEA:66800]
  ferruginol + 3 reduced [NADPH--hemoprotein reductase] + 3 O2 => pisiferate + 3 oxidized [NADPH--hemoprotein reductase] + 4 H2O + 4 H(+) [RHEA:66804]
  Cofactors: heme
  Location: Membrane; Single-pass membrane protein
  Function: Monooxygenase involved in the biosynthesis of carnosate, a potent antioxidant labdane-related diterpene natural product (PubMed:26976595). Catalyzes the oxidation of 11-hydroxyferruginol to produce carnosate (PubMed:26976595). Mediates the conversion of miltiradien into miltiradien-20-al (By similarity). Also involved in the production of pisiferic acid and derivative products from ferruginol (By similarity).
  Evidence for the pathway: curator inference (PMID:30468448)
Member: Sabinene synthase 1, chloroplastic, gene SabS1, UniProt A6XH06, EC 4.2.3.-, 4.2.3.15
  (2E)-geranyl diphosphate => sabinene + diphosphate [RHEA:68636] PMID:17557809
  (2E)-geranyl diphosphate => beta-myrcene + diphosphate [RHEA:16965] PMID:17557809
  Cofactors: Mg(2+), Mn(2+)
  Location: Plastid, chloroplast
  Evidence for the pathway: experimental (PMID:17557809)
